# 2-oxo-acid reductase
EC 1.1.99.30
Class: Oxidoreductases > Acting on the CH-OH group of donors > With unknown physiological acceptors
Systematic name: (2R)-hydroxy-carboxylate:acceptor oxidoreductase
Also called: (2R)-hydroxycarboxylate-viologen-oxidoreductase; HVOR; 2-oxoacid reductase

Reaction:
a (2R)-hydroxy-carboxylate + acceptor = a 2-oxocarboxylate + reduced acceptor

Reactions in KEGG:
(R)-2-Hydroxyacid + Acceptor <=> 2-Oxo acid + Reduced acceptor (R07155)

Substrates:
(R)-2-hydroxycarboxylate; acceptor

Products:
2-oxocarboxylate; reduced acceptor

Comment:
Contains [4Fe-4S] and a mononucleotide molybdenum (pyranopterin) cofactor. Has broad substrate specificity, with 2-oxo-monocarboxylates and 2-oxo-dicarboxylates acting as substrates. Branching in a substrate at the C-3 position results in loss of activity. The enzyme from Proteus sp. is inactivated by oxygen.

History:
EC 1.1.99.30 created 2004

References:
Trautwein T et al. The (2R)-hydroxycarboxylate-viologen-oxidoreductase from Proteus vulgaris is a molybdenum-containing iron-sulphur protein. Eur J Biochem 222:1025-32 (1994) PMID:8026480
Neumann S and Simon H. On a non-pyridine nucleotide-dependent 2-oxoacid reductase of broad specificity from two Proteus species. FEBS Lett 167:29-32 (1985)
